Automatic matches of the figure's words to Homo sapiens gene names (unchecked): C2, C6, C5

Caption: In this prototypical biochemical pathway, each reaction (except for the condensation reaction between oxaloacetic acid and acetyl-CoA) involves operations of adding or removing groups of molecules (shown by arrows coming in or out of the overall cycle) from the previous substrate.
Paper: The Challenge of Characterizing Operations in the Mechanisms Underlying Behavior. William Bechtel. J Exp Anal Behav. 2005 Nov;84(3):313-325. PMC1389768, F1
Pathway figure: The Challenge of Characterizing Operations in the Mechanisms Underlying Behavior
